Variant: JUP mutation
KEGG variant 3728v1, Homo sapiens
Type: Loss of function
Gene: JUP  junction plakoglobin

Variations:
- mutations; OmimVar: 173325

Networks:
- Cytoskeleton in muscle cells (nt06539)
- Cornified envelope formation (nt06545)
- Cadherin signaling (nt06549)

Diseases:
- Arrhythmogenic right ventricular cardiomyopathy (H00293)
- Naxos disease (H00669)

References:
- Asimaki A et al. A novel dominant mutation in plakoglobin causes arrhythmogenic right ventricular cardiomyopathy. Am J Hum Genet 81:964-73 (2007) doi:10.1086/521633
- McKoy G et al. Identification of a deletion in plakoglobin in arrhythmogenic right ventricular cardiomyopathy with palmoplantar keratoderma and woolly hair (Naxos disease). Lancet 355:2119-24 (2000) doi:10.1016/S0140-6736(00)02379-5
